Complex: IL13RA1-TRAF3IP1 complex
Species: Homo sapiens
Database: CORUM
Synonyms: IL-13Ralpha1 - MIP-T3 complex
Functions: signal transduction; interleukin-13 binding
Cell line: 293T cells
Purification: coimmunoprecipitation
Reference: PMID 12935900

Subunits (2):
- IFT54 (intraflagellar transport 54): TRAF3-interacting protein 1
- IL13RA1 (interleukin 13 receptor subunit alpha 1): Interleukin-13 receptor subunit alpha-1
